# hutP regulon

Organism: Bacillus subtilis subsp. subtilis str. 168
Source: Abasy Atlas

Activated targets (6):
- hutU (BSU39360), urocanate hydratase: weak evidence
- hutP (BSU39340), anti-terminator HutP: weak evidence
- hutM (BSU39390), histidine permease: weak evidence
- hutI (BSU39370), imidazolonepropionase: weak evidence
- hutH (BSU39350), histidine ammonia-lyase: weak evidence
- hutG (BSU39380), formimidoylglutamase: weak evidence

Regulator gene: BSU39340, transcriptional antiterminator
